The Coumarin bis-Urea HCl Symporter (CbU-HClS) Family (TC 2.B.76)
============================================================

Transporter Classification Database family. Class 2: Electrochemical Potential-driven Transporters; subclass 2.B: Nonribosomally synthesized porters.

The Coumarin bis-Urea HCl Symporter (CbU-HClS) Family A series of fluorescent coumarin bis-ureas (1-4) have been synthesised (Fares et al. 2023). The compounds function as highly potent HCl co-transport agents in lipid bilayer membranes. Single crystal X-ray diffraction of compound 1 showed antiparallel stacking of the coumarin rings, stabilized by hydrogen bonds. Binding studies, using 1H-NMR titration, showed moderate chloride binding in DMSO-d6/0.5% with a 1 : 1 binding mode (for transporter 1) and 1 : 2 binding mode (host: guest, for transporters 2-4). Fares et al. 2023 examined the cytotoxicity of compounds 1-4 against three cancer cell lines, lung adenocarcinoma (A549), colon adenocarcinoma (SW620) and breast adenocarcinoma (MCF-7). The most lipophilic transporter, 4 showed a cytotoxic effect against all three cancer cell lines. Cellular fluorescence studies showed compound 4 crossed the plasma membrane and localized in the cytoplasm after a short time. Interestingly, compound 4, lacking any lysosome targeting groups, was co-localized with LysoTracker Red at 4 and 8 h in the lysosome. Cellular anion transport of compound 4 was assessed by measuring intracellular pH and showed a decrease in cellular pH, which may be due to the capacity of transporter 4 to co-transport HCl across biological membranes, as evidenced by the liposomal studies (Fares et al. 2023).